A KEGG ortholog group

Pathways:
* Lysosome (map04142)

Diseases:
* Hermansky-Pudlak syndrome (H00166)

Functional classification:
* KEGG Orthology (KO) > Brite Hierarchies > Protein families: genetic information processing > Membrane trafficking
* Membrane trafficking > Endosome - Lysosome transport > Others > AP-3 complex
* Membrane trafficking > Endosome - Golgi transport > Others > AP-3 complex

This ortholog is AP-3 complex subunit delta.
KEGG ortholog K12396
Symbol: AP3D

Genes in model organisms:
* Homo sapiens (human): AP3D1
* Mus musculus (house mouse): Ap3d1
* Drosophila melanogaster (fruit fly): g
* Caenorhabditis elegans (nematode): apd-3
* Saccharomyces cerevisiae (budding yeast): APL5
* Arabidopsis thaliana (thale cress): delta-ADR
* Rattus norvegicus (rat): Ap3d1
* Danio rerio (zebrafish): ap3d1
* Schizosaccharomyces pombe (fission yeast): apl5
* Oryza sativa japonica (Japanese rice): 4324036

References:
* Suzuki T et al. Evaluation of the delta subunit of bovine adaptor protein complex 3 as a receptor for bovine leukaemia virus. J Gen Virol 84:1309-16 (2003) doi:10.1099/vir.0.18763-0
